Reaction: ADP-L-glycero-beta-D-manno-heptose + alpha-Hep-(1->3)-4-O-phospho-alpha-Hep-(1->5)-[alpha-Kdo-(2->4)]-alpha-Kdo-(2->6)-lipid A (E. coli) = (heptosyl)3-Kdo2-lipid A-phosphate (E. coli) + H(+) + ADP
Mass and charge balanced.

The same reaction in each source database:
- MetaCyc: ADP-L-glycero-beta-D-manno-heptose + alpha-Hep-(1->3)-4-O-phospho-alpha-Hep-(1->5)-[alpha-Kdo-(2->4)]-alpha-Kdo-(2->6)-lipid A (E. coli) => (heptosyl)3-Kdo2-lipid A-phosphate (E. coli) + ADP + H+

Names: lipopolysaccharide heptosyltransferase III
EC numbers: 2.4.99.25 (lipopolysaccharide heptosyltransferase III)
Source identifiers: MetaCyc RXN-22462
MetaNetX MNXR199319
